chauhan_2008 (CellML model, repository Biosimulant/models)

Publication: PMID 18339403 [

hepatology hepatocyte liver

Component CycE
  values: CycE = 0 mole per litre
  d(CycE)/dtime = 1 * v91 * HBEGF^2 / (k91^2 + HBEGF^2) + 1 * v92 * CycD^4 / (k92^4 + CycD^4) + d11 * CycECKI - (d9 * deg^2 + v11 * CKI) * CycE
Component CycD
  values: CycD = 0 mole per litre
  d(CycD)/dtime = v8 * IEG * HBEGF / (k8 + IEG) + d10 * CycDCKI - (d8 * (deg / 1)^1.5 + v10 * CKI) * CycD
Component CycECKI
  values: CycECKI = 0 mole per litre
  d(CycECKI)/dtime = v11 * CKI * CycE - d11 * CycECKI
Component CycDCKI
  values: CycDCKI = 0 mole per litre
  d(CycDCKI)/dtime = v10 * CKI * CycD - d10 * CycDCKI
Component CKI
  values: CKI = 0 mole per litre
  d(CKI)/dtime = v7 * PIC + d10 * CycDCKI + d11 * CycECKI - (d7 + v10 * CycD + v11 * CycE) * CKI
Component HGF
  values: HGF = 0 mole per litre
  d(HGF)/dtime = v5 * IEG / (1 + (PAI / km5)^4) * (1 + f5 * HGF / (k5 + HGF)) - d5 * HGF
Component PGE
  values: PGE = 0 mole per litre
  d(PGE)/dtime = v2 * PIC - d2 * PGE
Component PIC
  values: PIC = 0 mole per litre
  d(PIC)/dtime = v1 / (1 + (PGE / km1)^2) * D / (k1 + D) - d1 * PIC
Component D
  values: t = 0 hour
  D = I0 * exp((-d0) * t)
Component deg
  values: deg = 0 mole per litre
  d(deg)/dtime = v12 * sqrt(CycE / 1) - d12 * deg
Component HBEGF
  values: HBEGF = 0 mole per litre
  d(HBEGF)/dtime = v6 * D^4 / (k61^4 + D^4) * IEG / (k62 + IEG) * HGF / (k63 + HGF) - d6 * HBEGF
Component IEG
  values: IEG = 0 mole per litre
  d(IEG)/dtime = v3 * PIC^3 / (k3^3 + PIC^3) - d3 * IEG
Component PAI
  values: PAI = 0 mole per litre
  d(PAI)/dtime = v4 * PIC^3 / (k4^3 + PIC^3) - d4 * PAI
Component model_parameters
  values: I0 = 4 mole per litre, d0 = 0.05 per hour, v1 = 2 mole per litre per hour, km1 = 1 mole per litre, k1 = 0.5 mole per litre, d1 = 0.7 per hour, v2 = 0.8 per hour, d2 = 0.01 per hour, v3 = 6 mole per litre per hour, k3 = 0.5 mole per litre, d3 = 10 per hour, v4 = 60 mole per litre per hour, k4 = 0.5 mole per litre, d4 = 10 per hour, v5 = 8.1 per mole per litre, f5 = 5 mole per litre per hour, k5 = 0.125 mole per litre, km5 = 0.18 mole per litre, d5 = 0.008 per hour, v6 = 24 mole per litre per hour, k61 = 0.9 mole per litre, k62 = 0.0005 mole per litre, k63 = 1 mole per litre, d6 = 0.1 per hour, v7 = 1.6 per hour, d7 = 0.3 per hour, v8 = 0.8 per hour, k8 = 0.005 mole per litre, d8 = 0.002 per hour, v91 = 0.8 per hour, k91 = 40 mole per litre, v92 = 0.16 per hour, k92 = 10 mole per litre, d9 = 0.0002 per hour, v10 = 0.8 per mole per litre per hour, d10 = 8.1 per hour, v11 = 800 per mole per litre per hour, d11 = 800 per hour, v12 = 0.56 mole per litre per hour, d12 = 0.025 per hour